A drug

## Properties
Formula: C23H28O9
Exact mass: 448.1733
Mol weight: 448.46

## Efficacy
Antidiabetic, SGLT-2 inhibitor

## Targets
SLC5A2 (SGLT2)

## Interactions
Drug interaction

## Class
Antidiabetic agent
DG02044  Hypoglycemic agent
DG01794  SGLT2 inhibitor

The drug described above: Sergliflozin etabonate (USAN)
KEGG drug D06641

## Classification
Drug groups > Antidiabetic agent > DG02044  Hypoglycemic agent > DG01794  SGLT2 inhibitor
Target-based classification of drugs > Transporters > Solute carrier family > SLC5 > SLC5A2 (SGLT2)

## Comment
Treatment of type 2 diabetes

## Cross-references
CAS: 408504-26-7
PubChem: 47208292
ChEBI: 188680
LigandBox: D06641
